Pathway figure: Interconnection between sfRNA-affected biological processes in ZIKV-infected human brain organoids
Paper: Noncoding RNA of Zika Virus Affects Interplay between Wnt-Signaling and Pro-Apoptotic Pathways in the Developing Brain Tissue. Andrii Slonchak, et al. Viruses. 2023 May;15(5). PMC10222578, F6
Candidate Homo sapiens genes, from OCR of the figure and alias matching: PARP3, F3, ESR1, USP16, DPF3, SCRG1, MYDGF, PAX7, MRGPRD, RAB43, HTATIP2, MED4, PTEN, FAIM, PPBP, DLG2, CCND2, CA11, WLS, CCND1, STAB1, CDR1, SMO, EPHA2, EGR2, KRAS

Caption: Interconnection between sfRNA-affected biological processes in ZIKV-infected human brain organoids. Individual networks were reconstructed from sfRNA-affected genes related to the most enriched pathways and GO BP terms: Wnt signaling pathway, nervous system development, neuron differentiation, axon guidance, brain development, regulation of apoptotic processes, p53 signaling pathway, and nucleosome assembly. Networks were then merged using the union method and gene names as query keys. The resulting network was analyzed to determine betweenness centrality values for the nods (visualized as nod size). The logFC values are for ((WT−Mock) − (Mut−Mock)) comparison.
